Caption: A. Presynaptic glutamate release and depolarization of the postsynaptic neuron lead to calcium elevation in the postsynaptic cell. Glutamate is required for activation of NMDA receptors and metabotropic glutamate receptors, and depolarization is required for activation of NMDA receptors and voltage-dependent calcium channels. The particular mechanism employed depends on the cell type.B. Signaling pathways leading to kinase activation and AMPAR phosphorylation. Only a subset of the known pathways is illustrated, and not all pathways are involved in all neurons. Calcium activates CaMKII, which phosphoryolates the AMPA receptor GluR1 subunit, leading to increased numbers of AMPA receptors. CaMKII can be persistently activated by autophosphorylation, , which occurs when two adjacent subunits are bound to calcium-calmodulin. This persistently active form of CaMKII is most strongly implicated in hippocampal LTP. Dopamine (D1) and β-adrenergic receptors, , coupled to GS or Golf, contribute to LTP by activating adenylyl cyclase, while other dopamine (D2) receptors and muscarinic acetylcholine (M2, M4) receptors inhibit adenylyl cyclase. The cAMP produced by adenylyl cyclase activates PKA which subsequently phosphorylates AMPA receptor GluR1 subunits and either DARPP32 (dopamine and cAMP regulated phosphoprotein of 32 kDa) or inhibitor-1, , which decrease phosphatase activity to allow persistence or enhancement of phosphorylation of AMPA receptors. Some types of muscarinic acetylcholine (M1) receptors and metabotropic glutamate receptors are coupled to phospholipase C (PLC), which produces diacylglycerol (DAG) and inositol triphosphate. Typical forms of PKC are activated by binding to both calcium and DAG. ERK is activated by a pathway involving tyrosine kinase receptors via the Ras-Raf-MEK pathway, and is necessary for the gene transcription and protein translation that underlies persistent forms of synaptic plasticity. In addition, ERK can be indirectly activated by PKC, EPAC, calcium and PKA.C. For late-phase LTP and memory storage, a combination of synaptic inputs and neuronal activity leads to AMPA receptor phosphorylation, gene transcription, and protein translation.
Paper: Computational Neuroscience: Modeling the Systems Biology of Synaptic Plasticity. Jeanette Hellgren Kotaleski, et al. Nat Rev Neurosci. ;11(4):239-251. PMC4831053, Display 1: Figure 1
Pathway figure: Computational Neuroscience: Modeling the Systems Biology of Synaptic Plasticity
